Regulator: MMP14
Type: protein
Organism: Homo sapiens
Identifier: P50281
Protein name: Matrix metalloproteinase-14

Targets:
MMP14 up-regulates Adipogenesis (phenotype) (indirect). PMID 28709001
MMP14 up-regulates ECM_disassembly (phenotype) (indirect). PMID 17318226
MMP14 down-regulates ECM (stimulus) (indirect). PMID 17318226
MMP14 destabilizes ADAM9 by cleavage. PMID 22632802
MMP14 destabilizes F12 by cleavage at Gly376. PMID 10930399
MMP14 destabilizes FGA by cleavage at Phe117, Leu105, Leu433. PMID 10930399
MMP14 destabilizes FGG by cleavage at Tyr27, Ile105, Leu92. PMID 10930399